Reaction: N,N-diacetyllegionaminate (MNXM12095) + phosphate (MNXM9) = phosphoenolpyruvate (MNXM73) + 2,4-diacetamido-2,4,6-trideoxy-alpha-D-mannopyranose (MNXM9761) + H2O (WATER)
Mass and charge balanced.
Compounds:
- N,N-diacetyllegionaminate (MNXM12095; chebi:68669), C13H21N2O8, charge -1, SMILES CC(=O)N[C@@H]([C@@H]1O[C@](O)(C(=O)[O-])C[C@H](O)[C@H]1NC(C)=O)[C@@H](C)O
- phosphate (MNXM9; chebi:43474), HO4P, charge -2, SMILES [H]OP(=O)([O-])[O-]
- phosphoenolpyruvate (MNXM73; chebi:58702), C3H2O6P, charge -3, SMILES C=C(OP(=O)([O-])[O-])C(=O)[O-]
- 2,4-diacetamido-2,4,6-trideoxy-alpha-D-mannopyranose (MNXM9761; chebi:68645), C10H18N2O5, charge 0, SMILES CC(=O)N[C@H]1[C@H](O)[C@H](NC(C)=O)[C@@H](O)O[C@@H]1C
- H2O (WATER; mnx:WATER), H2O, charge 0, SMILES [H]O[H]

The same reaction in each source database:
- KEGG: 2,4-Diacetamido-2,4,6-trideoxy-D-mannopyranose + Phosphoenolpyruvate + H2O <=> N,N'-Diacetyllegionaminate + Orthophosphate
- MetaCyc: 2,4-diacetamido-2,4,6-trideoxy-alpha-D-mannopyranose + phosphoenolpyruvate + H2O => 5,7-diacetamido-3,5,7,9-tetradeoxy-D-glycero-D-galacto-nonulopyranosonate + phosphate
- Rhea: 2,4-diacetamido-2,4,6-trideoxy-alpha-D-mannopyranose + phosphoenolpyruvate + H2O = N,N-diacetyllegionaminate + phosphate
- ModelSEED: H2O + Phosphoenolpyruvate + 2,4-diacetamido-2,4,6-trideoxy-D-mannopyranose = Phosphate + 5,7-diacetamido-3,5,7,9-tetradeoxy-D-glycero-D-galacto-nonulopyranosonic acid

Names: phosphoenolpyruvate:2,4-diacetamido-2,4,6-trideoxy-alpha-D-mannopyranose 1-(2-carboxy-2-oxoethyl)transferase; legionaminate synthase; RXN-12238.c; N,N'-diacetyllegionaminate synthase
EC numbers: 2.5.1.101 (N,N'-diacetyllegionaminate synthase)
Source identifiers: KEGG R10304, MetaCyc RXN-12238, Rhea 34507, ModelSEED rxn22647
MetaNetX MNXR113660
